Proposed model for regulation of collagen formation in these experiments
Inducible nitric oxide synthase links NF-κB to PGE2 in polyunsaturated fatty acid altered fibroblast in-vitro wound healing. Yi Jia, et al. Lipids Health Dis. 2005;4:14-14. PMC1185561, F5

Proposed model for regulation of collagen formation in these experiments. 1. Activation of the nuclear factor-κB (NF-κB) signaling pathway by lipopolysaccharide. 2. NO can inhibit the binding of NF-κB family members to target DNA. 3. NF-κB family binding to DNA and transcription of iNOS mRNA. 4. L-NAME inhibits the production of NO from iNOS. 5. NO regulates PGE2 production divergently through activation of COX isoforms. 6. Indomethacin inhibits COX and reduces PGE2production. 7. Collagen production and wound healing processes are changed by the activation of different PGE2 receptors subtypes and second messengers. LPS, lipopolysaccharide; Tlr4, Toll-like receptor 4; Traf6, Tumor necrosis factor receptor-associated factor 6; IκB, Inhibitor of kappa light polypeptide gene enhancer in B-cell; NF-κB, nuclear transcription factor kappaB; iNOS, inducible nitric oxide synthase; L-NAME, NG-nitro-L-arginine methyl ester; NO, nitric oxide; COX, cyclooxygenase; INDO, indomethacin; PKC, protein kinase C; cAMP, cyclic adenosine monophosphate.

Candidate Homo sapiens genes, from OCR of the figure and alias matching: PRKCI, PRKCD, COX7B, COX6B2, COX4I1, COX17, PRKCH, COX6A1, PRKCQ, COX15, PRKCA, PRKCB, COX7B2, COX8A, COX11, PRKCG, COX7A1, COX5B, PRKCZ, TRAF6, PRKCE, PTGER4, IRF6, PRKD3, COX6B1, PTGER1, COX8C, COX6A2, COX7A2, COX10, COX5A, COX4I2, NFKB1
